Regulon: HrcA regulon
Species: Rhodobacterales bacterium HTCC2654
Database: RegPrecise 3
Biological process: Heat shock response
Effector: Heat shock
Regulator family: HrcA
Regulator locus tag: RB2654_13559
Regulog: HrcA - Rhodobacterales
Regulator type: Transcription factor
Regulation mode: repressor
Size: 2 genes in 1 operons
Method: comparative genomics reconstruction; positions are relative to the first gene's start codon

Regulated operons:
- groS-groL. Site: TTAGCACTCACCCCCGGTGAGTGCCAA at -86 (score 7.4). Genes: groS (RB2654_08122): Heat shock protein 60 family co-chaperone GroES; groL (RB2654_08117): Heat shock protein 60 family chaperone GroEL.
